Soybean oil Drug Metabolism (SMP0128147)

Organism: Homo sapiens
Category: Metabolite Pathway / Metabolic

Compounds and other labels in the diagram:
Amino acids; Protein